Pathway: chlorophyll biosynthesis
Organism: Prochlorococcus marinus (strain MIT 9515)

Class: Porphyrin-containing compound metabolism

Member: Glutamyl-tRNA reductase, gene hemA (P9515_08151), UniProt A2BW63, EC 1.2.1.70
  (S)-4-amino-5-oxopentanoate + tRNA(Glu) + NADP(+) = L-glutamyl-tRNA(Glu) + NADPH + H(+) [RHEA:12344]
  Evidence for the pathway: by sequence model
Member: Porphobilinogen deaminase, gene hemC (P9515_05591), UniProt A2BVF7, EC 2.5.1.61
  4 porphobilinogen + H2O = hydroxymethylbilane + 4 NH4(+) [RHEA:13185]
  Cofactors: dipyrromethane
  Function: Tetrapolymerization of the monopyrrole PBG into the hydroxymethylbilane pre-uroporphyrinogen in several discrete steps.
  Evidence for the pathway: by sequence model
Member: Glutamate-1-semialdehyde 2,1-aminomutase, gene hemL (P9515_05471), UniProt A2BVE5, EC 5.4.3.8
  (S)-4-amino-5-oxopentanoate = 5-aminolevulinate [RHEA:14265]
  Cofactors: pyridoxal 5'-phosphate
  Location: Cytoplasm
  Evidence for the pathway: by sequence model
